Pathway: oxidative phosphorylation
Organism: Bacillus subtilis (strain 168)

Class: Energy metabolism

Member: Cytochrome c oxidase subunit 1, gene ctaD (BSU14900), UniProt P24010, EC 7.1.1.9
  4 Fe(II)-[cytochrome c] + O2 + 8 H(+)(in) = 4 Fe(III)-[cytochrome c] + 2 H2O + 4 H(+)(out) [RHEA:11436]
  Cofactors: Cu(2+), heme
  Location: Cell membrane; Multi-pass membrane protein
Member: Quinol oxidase subunit 1, gene qoxB (BSU38160), UniProt P34956, EC 1.10.3.-
  2 a quinol + O2 = 2 a quinone + 2 H2O [RHEA:55376]
  Cofactors: Cu cation, ferriheme a
  Location: Cell membrane; Multi-pass membrane protein
